probable transporter (PA1051)

Organism: Pseudomonas aeruginosa PAO1
Location: Cytoplasmic Membrane
General function: gluconate transmembrane transport
Specific function: gluconate transmembrane transporter activity

Gene Ontology:
Component: membrane
Function: gluconate transmembrane transporter activity
Process: gluconate transmembrane transport